MNXR136329: isohexadecanoyl-lysylphosphatidylglycerol synthesis

Reaction: diphosphate (MNXM11) + AMP (MNXM728294) + Isohexadecanoyllysylphophatidylglycerol (MNXM8766) = L-lysine (MNXM1364268) + ATP (MNXM3) + Diisohexadecanoylphosphatidylglycerol (MNXM5130)
Not balanced or not checked.
Compounds:
- diphosphate (MNXM11; chebi:33019), HO7P2, charge -3, SMILES [H]OP(=O)([O-])OP(=O)([O-])[O-]
- AMP (MNXM728294; chebi:456215), C10H12N5O7P, charge -2, SMILES NC1=NC=NC2=C1N=CN2[C@@H]1O[C@H](COP(=O)([O-])[O-])[C@@H](O)[C@H]1O
- Isohexadecanoyllysylphophatidylglycerol (MNXM8766; seedM:cpd15790)
- L-lysine (MNXM1364268; chebi:32551), C6H15N2O2, charge 1, SMILES [NH3+]CCCC[C@H]([NH3+])C(=O)[O-]
- ATP (MNXM3; chebi:30616), C10H12N5O13P3, charge -4, SMILES NC1=NC=NC2=C1N=CN2[C@@H]1O[C@H](COP(=O)([O-])OP(=O)([O-])OP(=O)([O-])[O-])[C@@H](O)[C@H]1O
- Diisohexadecanoylphosphatidylglycerol (MNXM5130; seedM:cpd15727)

The same reaction in each source database:
- ModelSEED rxn10333 (isohexadecanoyl-lysylphosphatidylglycerol synthesis): ATP + L-Lysine + Diisohexadecanoylphosphatidylglycerol = PPi + AMP + H+ + Isohexadecanoyllysylphophatidylglycerol
